Caption: Proposed reaction pathway for diastereoselective, sequential cycloisomerization.
Paper: Synthesis of a novel chemotype via sequential metal-catalyzed cycloisomerizations. Bo Leng, et al. Beilstein J Org Chem. 2012;8:1338-1343. PMC3458758, S3
Pathway figure: Proposed reaction pathway for diastereoselective, sequential cycloisomerization
